β-alanine biosynthesis I

Organisms with evidence: Arabidopsis thaliana col, Glycine max, Hordeum vulgare, Setaria italica, Solanum lycopersicum, Triticum aestivum, Zea mays
Source: MetaCyc

Identifier: PWY-3981
Synonyms: β-alanine biosynthesis I; β-alanine biosynthesis from polyamines
Pathway class: β Alanine Biosynthesis
Linked pathways: spermidine -> spermidine biosynthesis I; β-alanine -> phosphopantothenate biosynthesis I
Expected taxonomic range: Viridiplantae

Summary:
General Background

β-Alanine is a central component of pantothenate biosynthesis. In bacteria the synthesis of β-alanine occurs through the decarboxylation of L-aspartate (see β-alanine biosynthesis III). This route of biosynthesis however appears to be unique to prokaryotes and absent in eukaryotes. In several plants species as well as yeast β-alanine was shown to be derived from the degradation of polyamines such as spermine and spermidine. Radiotracer experiments in Zea mays showed that maize shoots can convert spermidine and spermine to β-alanine and its biosynthesis intermediate 1,3-diaminopropane [Terano78]. Similarly fruit pericarp discs of tomato (Solanum lycopersicum) were shown to catabolize radiolabeled spermidine to putrescine and β-alanine [Rastogi89].

Reactions in order:
1. propane-1,3-diamine + H2O + oxygen => 3-aminopropanal + ammonium + hydrogen peroxide (EC 1.4.3.22; RXN-6381)
   enzyme: diamine oxidase, gene not recorded; inhibited by phenylhydrazine, p-chloromercuriphenylsulfonate (uncompetitive), 2,2'-dipyridyl, N-ethylmaleimide (uncompetitive), o-phenanthroline, diethyldithiocarbamate
2. 3-aminopropanal + NAD(P)+ + H2O => β-alanine + NAD(P)H + 2 H+ (EC 1.2.1.8; RXN-6382)
   enzyme: 3-aminopropanal:NAD(P)+ oxidoreductase [Saccharomyces cerevisiae], encoded by ALD2 (YMR170C), ALD3 (YMR169C); located in cytosol
   enzyme: 3-aminopropionaldehyde dehydrogenase, gene not recorded; inhibited by N-ethylmaleimide, p-chloromercuribenzoate
   enzyme: aminopropionaldehyde dehydrogenase, gene not recorded (protein aminopropionaldehyde dehydrogenase subunit); inhibited by p-chloromercuribenzoate

Genes (2): ALD2, ALD3
